Atp6v0d1 (MGI:MGI:1201778)
Organism: Mus musculus
Type: Gene Ontology causal activity model

Other statements:
- Atp6v0d1 (contributes to proton-transporting ATPase activity, rotational mechanism) [direct assay: PMID 12527205]
- Atp6v0d1 (located in early endosome (part of macrophage)) [direct assay: PMID 9670047]